MNXR135965: Phospholipase A2 (phosphatidylethanolamine, n-C12:0) (periplasm)

Reaction: 1-Acyl-sn-glycero-3-phosphoethanolamine dodecanoyl (MNXM147670) + dodecanoate (MNXM402) = phosphatidylethanolamine didodecanoyl (MNXM162980) + H2O (WATER)
Not balanced or not checked.
Compounds:
- 1-Acyl-sn-glycero-3-phosphoethanolamine dodecanoyl (MNXM147670; seedM:cpd15313)
- dodecanoate (MNXM402; chebi:18262), C12H23O2, charge -1, SMILES CCCCCCCCCCCC(=O)[O-]
- phosphatidylethanolamine didodecanoyl (MNXM162980; seedM:cpd15528)
- H2O (WATER; mnx:WATER), H2O, charge 0, SMILES [H]O[H]
EC numbers: 3.1.1.4 (phospholipase A2)

The same reaction in each source database:
- ModelSEED rxn09151 (Phospholipase A2 (phosphatidylethanolamine, n-C12:0) (periplasm); PLIPA2E120pp; Phospholipase A2 (phosphatidylethanolamine, n-C12:0)): H2O + phosphatidylethanolamine didodecanoyl = H+ + ddca + 1-Acyl-sn-glycero-3-phosphoethanolamine dodecanoyl
